Reaction: nitric oxide + 2 H(+) + NH4(+) + 3 a reduced c-type cytochrome = 3 an oxidized c-type cytochrome + hydrazine + H2O
Mass and charge balanced.
Compounds:
- nitric oxide (MNXM1107902; chebi:16480), NO, charge 0, SMILES [N]=O
- H(+) (MNXM1; mnx:PROTON), H, charge 1, SMILES [H+]
- NH4(+) (MNXM729302; chebi:28938), H4N, charge 1, SMILES [H][N+]([H])([H])[H]
- a reduced c-type cytochrome (MNXM731959; metacycM:Cytochromes-C-Reduced), C34H32FeN4O4S2*2, charge -2, SMILES [*]SC(C)C1=C(C)C2=CC3=C(C(C)S[*])C(C)=C4C=C5C(C)=C(CCC(=O)[O-])C6=[N+]5[Fe-2]5(N7C(=CC1=[N+]25)C(C)=C(CCC(=O)[O-])C7=C6)N43
- an oxidized c-type cytochrome (MNXM230; metacycM:Cytochromes-C-Oxidized), C34H32FeN4O4S2*2, charge -1, SMILES [*]SC(C)C1=C(C)C2=CC3=C(C(C)S[*])C(C)=C4C=C5C(C)=C(CCC(=O)[O-])C6=[N+]5[Fe-]5(N7C(=CC1=[N+]25)C(C)=C(CCC(=O)[O-])C7=C6)N43
- hydrazine (MNXM728383; chebi:15571), H4N2, charge 0, SMILES [H]N([H])N([H])[H]
- H2O (WATER; mnx:WATER), H2O, charge 0, SMILES [H]O[H]

The same reaction in each source database:
- MetaCyc: hydrazine + H2O + 3 an oxidized c-type cytochrome <= nitric oxide + ammonium + 3 a reduced c-type cytochrome + 2 H+

Names: hydrazine synthase
EC numbers: 1.7.2.7 (hydrazine synthase)
Source identifiers: MetaCyc RXN-11175
MetaNetX MNXR140212
